Palmitates
Mus musculus, Comparative Toxicogenomics Database, MeSH D010168

Palmitates results in increased expression of mRNA:
- Cd14, Cd68, Il1b, Nos2, Srebf1 (PMID 29864471)
- Cd36, Il6 (PMID 35745142)
- Ccl2 (PMID 21966476)
- Hspa5 (PMID 32976987)
- Smim20 (PMID 30524225)
- Tnf (PMID 18356826)
- Zfp57 (PMID 36375515)

Palmitates results in increased expression of protein:
- Bax, Il1b (PMID 29864471)
- Ephx2, Hspa5 (PMID 23576437)
- Cd36 (PMID 35745142)
- Il6 (PMID 30213948)
- Tnf (PMID 18303122)
- Zfp57 (PMID 36375515)

Palmitates results in decreased expression of protein:
- Bcl2 (PMID 29864471)
- Cyp3a11 (PMID 31132328)
- Fndc5 (PMID 36375515)
- Metrnl (PMID 30213948)
- Slc2a4 (PMID 21802492)

Palmitates results in decreased expression of mRNA:
- Cyp3a11 (PMID 31132328)
- Fndc5 (PMID 36375515)
- Ppara (PMID 29864471)
- Slc2a4 (PMID 21802492)

Palmitates results in increased phosphorylation of protein:
- Mapk8, Mapk9, Rela (PMID 35745142)
- Nfkbia (PMID 30213948)

Palmitates results in increased cleavage of protein:
- Casp3 (PMID 32976987)

Palmitates affects the localization of protein:
- Rela (PMID 30213948)

Palmitates results in increased splicing of mRNA:
- Xbp1 (PMID 30213948)

Interactions in context:
- bisphenol A diglycidyl ether inhibits the reaction [Palmitates results in increased secretion of ADIPOQ protein] (PMID 18303122)
- IL1B protein inhibits the reaction [Palmitates results in increased secretion of ADIPOQ protein] (PMID 18303122)
- Palmitates results in increased expression of and results in increased secretion of ADIPOQ protein (PMID 18303122)
- Pioglitazone promotes the reaction [Palmitates results in increased secretion of ADIPOQ protein] (PMID 18303122)
- T 0070907 inhibits the reaction [Palmitates results in increased secretion of ADIPOQ protein] (PMID 18303122)
- TNF protein inhibits the reaction [Palmitates results in increased secretion of ADIPOQ protein] (PMID 18303122)
- METRNL protein inhibits the reaction [Palmitates inhibits the reaction [INS protein results in increased phosphorylation of AKT1 protein]] (PMID 30213948)
- Palmitates inhibits the reaction [INS protein results in increased phosphorylation of AKT1 protein] (PMID 30213948)
- PPARD protein affects the reaction [METRNL protein inhibits the reaction [Palmitates inhibits the reaction [INS protein results in increased phosphorylation of AKT1 protein]]] (PMID 30213948)
- Oleic Acid inhibits the reaction [[Palmitates co-treated with bisphenol A] results in increased expression of ATF6 mRNA] (PMID 32976987)
- [Palmitates co-treated with bisphenol A] results in increased expression of ATF6 mRNA (PMID 32976987)
- Particulate Matter promotes the reaction [Palmitates results in increased expression of BAX protein] (PMID 29864471)
- Tobacco Smoke Pollution promotes the reaction [Palmitates results in increased expression of BAX protein] (PMID 29864471)
- Particulate Matter promotes the reaction [Palmitates results in decreased expression of BCL2 protein] (PMID 29864471)
- Tobacco Smoke Pollution promotes the reaction [Palmitates results in decreased expression of BCL2 protein] (PMID 29864471)
- Oleic Acid inhibits the reaction [[Palmitates co-treated with bisphenol A] results in increased cleavage of CASP3 protein] (PMID 32976987)
- [Palmitates co-treated with bisphenol A] results in increased cleavage of CASP3 protein (PMID 32976987)
- 4(2'-aminoethyl)amino-1,8-dimethylimidazo(1,2-a)quinoxaline inhibits the reaction [Palmitates results in increased secretion of CCL2 protein] (PMID 18303122)
- Acetylcysteine inhibits the reaction [Palmitates results in increased secretion of CCL2 protein] (PMID 18303122)
- BAY 11-7085 inhibits the reaction [Palmitates results in increased secretion of CCL2 protein] (PMID 18303122)
- GW 501516 inhibits the reaction [Palmitates results in increased expression of CCL2 mRNA] (PMID 21966476)
- Palmitates results in increased expression of and results in increased secretion of CCL2 protein (PMID 18303122)
- pyrazolanthrone inhibits the reaction [Palmitates results in increased secretion of CCL2 protein] (PMID 18303122)
- [Sucrose co-treated with Palmitates] results in increased expression of CCL2 mRNA (PMID 26895660)
- TNF protein promotes the reaction [Palmitates results in increased secretion of CCL2 protein] (PMID 18303122)
- Particulate Matter promotes the reaction [Palmitates results in increased expression of CD14 mRNA] (PMID 29864471)
- Tobacco Smoke Pollution promotes the reaction [Palmitates results in increased expression of CD14 mRNA] (PMID 29864471)
- alisol B inhibits the reaction [Palmitates results in increased expression of CD36 mRNA] (PMID 35745142)
- alisol B inhibits the reaction [Palmitates results in increased expression of CD36 protein] (PMID 35745142)
- alisol B inhibits the reaction [Rosiglitazone promotes the reaction [Palmitates results in increased expression of CD36 mRNA]] (PMID 35745142)
- Rosiglitazone promotes the reaction [Palmitates results in increased expression of CD36 mRNA] (PMID 35745142)
- Particulate Matter promotes the reaction [Palmitates results in increased expression of CD68 mRNA] (PMID 29864471)
- Tobacco Smoke Pollution promotes the reaction [Palmitates results in increased expression of CD68 mRNA] (PMID 29864471)
- [Starch co-treated with Palmitates] results in increased expression of CPT1A mRNA (PMID 26895660)
- [Sucrose co-treated with Palmitates] results in increased expression of CPT1A mRNA (PMID 26895660)
- Oleic Acid inhibits the reaction [[Palmitates co-treated with bisphenol A] results in increased expression of DDIT3 mRNA] (PMID 32976987)
- Oleic Acid inhibits the reaction [[Palmitates co-treated with bisphenol A] results in increased expression of DDIT3 protein] (PMID 32976987)
- [Palmitates co-treated with bisphenol A] results in increased expression of DDIT3 mRNA (PMID 32976987)
- [Palmitates co-treated with bisphenol A] results in increased expression of DDIT3 protein (PMID 32976987)
- [Sucrose co-treated with Palmitates] results in increased expression of FASN mRNA (PMID 26895660)
- acadesine inhibits the reaction [Palmitates results in decreased expression of FNDC5 mRNA] (PMID 36375515)
- acadesine inhibits the reaction [Palmitates results in decreased expression of FNDC5 protein] (PMID 36375515)
- Oleic Acid inhibits the reaction [[Palmitates co-treated with bisphenol A] results in increased expression of HSPA5 mRNA] (PMID 32976987)
- [Palmitates co-treated with bisphenol A] results in increased expression of HSPA5 mRNA (PMID 32976987)
- alisol B inhibits the reaction [Palmitates results in increased expression of IL1B mRNA] (PMID 35745142)
- [Palmitates co-treated with Lipopolysaccharides] results in increased expression of IL1B protein (PMID 29864471)
- Particulate Matter promotes the reaction [[Palmitates co-treated with Lipopolysaccharides] results in increased expression of IL1B protein] (PMID 29864471)
- Particulate Matter promotes the reaction [Palmitates results in increased expression of IL1B mRNA] (PMID 29864471)
- Particulate Matter promotes the reaction [Palmitates results in increased expression of IL1B protein] (PMID 29864471)
- Tobacco Smoke Pollution promotes the reaction [[Palmitates co-treated with Lipopolysaccharides] results in increased expression of IL1B protein] (PMID 29864471)
- Tobacco Smoke Pollution promotes the reaction [Palmitates results in increased expression of IL1B mRNA] (PMID 29864471)
- Tobacco Smoke Pollution promotes the reaction [Palmitates results in increased expression of IL1B protein] (PMID 29864471)
- alisol B inhibits the reaction [Palmitates results in increased expression of IL6 mRNA] (PMID 35745142)
- METRNL protein inhibits the reaction [Palmitates results in increased expression of IL6 protein] (PMID 30213948)
- METRNL protein inhibits the reaction [Palmitates inhibits the reaction [INS protein results in increased phosphorylation of IRS1 protein]] (PMID 30213948)
- Palmitates inhibits the reaction [INS protein results in increased phosphorylation of IRS1 protein] (PMID 30213948)
- PPARD protein affects the reaction [METRNL protein inhibits the reaction [Palmitates inhibits the reaction [INS protein results in increased phosphorylation of IRS1 protein]]] (PMID 30213948)
- alisol B inhibits the reaction [Palmitates results in increased phosphorylation of MAPK8 protein] (PMID 35745142)
- alisol B inhibits the reaction [Palmitates results in increased phosphorylation of MAPK9 protein] (PMID 35745142)
- METRNL protein inhibits the reaction [Palmitates affects the localization of RELA protein] (PMID 30213948)
- METRNL protein inhibits the reaction [Palmitates results in increased phosphorylation of NFKBIA protein] (PMID 30213948)
- PPARD protein affects the reaction [METRNL protein inhibits the reaction [Palmitates affects the localization of RELA protein]] (PMID 30213948)
- PPARD protein affects the reaction [METRNL protein inhibits the reaction [Palmitates results in increased phosphorylation of NFKBIA protein]] (PMID 30213948)
- Palmitates promotes the reaction [Lipopolysaccharides results in increased expression of NOS2 mRNA] (PMID 29864471)
- Particulate Matter promotes the reaction [Palmitates promotes the reaction [Lipopolysaccharides results in increased expression of NOS2 mRNA]] (PMID 29864471)
- Particulate Matter promotes the reaction [Palmitates results in increased expression of NOS2 mRNA] (PMID 29864471)
- Tobacco Smoke Pollution promotes the reaction [Palmitates promotes the reaction [Lipopolysaccharides results in increased expression of NOS2 mRNA]] (PMID 29864471)
- Tobacco Smoke Pollution promotes the reaction [Palmitates results in increased expression of NOS2 mRNA] (PMID 29864471)
- Particulate Matter promotes the reaction [Palmitates results in decreased expression of PPARA mRNA] (PMID 29864471)
- alisol B inhibits the reaction [Palmitates results in increased phosphorylation of RELA protein] (PMID 35745142)
- [Starch co-treated with Palmitates] results in increased expression of SCD1 mRNA (PMID 26895660)
- [Sucrose co-treated with Palmitates] results in increased expression of SCD1 mRNA (PMID 26895660)
- 5-(tetradecyloxy)-2-furancarboxylic acid inhibits the reaction [Palmitates results in decreased expression of SLC2A4 mRNA] (PMID 21802492)
- AICA ribonucleotide inhibits the reaction [Palmitates results in decreased expression of SLC2A4 mRNA] (PMID 21802492)
- [alpha-ketoisocaproic acid co-treated with monomethyl succinate] inhibits the reaction [Palmitates results in decreased expression of SLC2A4 mRNA] (PMID 21802492)
- Bezafibrate inhibits the reaction [Palmitates results in decreased expression of SLC2A4 mRNA] (PMID 21802492)
- dorsomorphin promotes the reaction [Palmitates results in decreased expression of SLC2A4 mRNA] (PMID 21802492)
- methyl pyruvate inhibits the reaction [Palmitates results in decreased expression of SLC2A4 mRNA] (PMID 21802492)
- methyl pyruvate inhibits the reaction [Palmitates results in decreased expression of SLC2A4 protein] (PMID 21802492)
- Pyruvic Acid inhibits the reaction [Palmitates results in decreased expression of SLC2A4 mRNA] (PMID 21802492)
- Particulate Matter promotes the reaction [Palmitates results in increased expression of SREBF1 mRNA] (PMID 29864471)
- alisol B inhibits the reaction [Palmitates results in increased expression of TNF mRNA] (PMID 35745142)
- [Palmitates co-treated with Lipopolysaccharides] results in increased expression of TNF protein (PMID 29864471)
- Particulate Matter promotes the reaction [[Palmitates co-treated with Lipopolysaccharides] results in increased expression of TNF protein] (PMID 29864471)
- Particulate Matter promotes the reaction [Palmitates results in increased expression of TNF mRNA] (PMID 29864471)
- Particulate Matter promotes the reaction [Palmitates results in increased expression of TNF protein] (PMID 29864471)
- pirinixic acid inhibits the reaction [Palmitates results in increased expression of TNF mRNA] (PMID 18356826)
- pirinixic acid inhibits the reaction [Palmitates results in increased expression of TNF protein] (PMID 18356826)
- Tobacco Smoke Pollution promotes the reaction [[Palmitates co-treated with Lipopolysaccharides] results in increased expression of TNF protein] (PMID 29864471)
- Tobacco Smoke Pollution promotes the reaction [Palmitates results in increased expression of TNF mRNA] (PMID 29864471)
- Tobacco Smoke Pollution promotes the reaction [Palmitates results in increased expression of TNF protein] (PMID 29864471)
- Oleic Acid inhibits the reaction [[Palmitates co-treated with bisphenol A] results in increased splicing of XBP1 mRNA] (PMID 32976987)
- [Palmitates co-treated with bisphenol A] results in increased splicing of XBP1 mRNA (PMID 32976987)
- acadesine inhibits the reaction [Palmitates results in increased expression of ZFP57 mRNA] (PMID 36375515)
- acadesine inhibits the reaction [Palmitates results in increased expression of ZFP57 protein] (PMID 36375515)

Effects on cell and tissue processes:
- [Sucrose co-treated with Palmitates] results in increased apoptotic process, in Hepatocytes (PMID 26895660)
- alpha-Linolenic Acid inhibits the reaction [Palmitates promotes the reaction [bisphenol A results in decreased cellular metabolic process]], in Embryo, Mammalian, Fibroblasts, Cells, Cultured (PMID 32976987)
- alpha-Linolenic Acid inhibits the reaction [Palmitates results in decreased cellular metabolic process], in Embryo, Mammalian, Fibroblasts, Cells, Cultured (PMID 32976987)
- bisphenol F promotes the reaction [Palmitates results in decreased cellular metabolic process], in Embryo, Mammalian, Fibroblasts, Cells, Cultured (PMID 32976987)
- Linoleic Acid inhibits the reaction [Palmitates promotes the reaction [bisphenol A results in decreased cellular metabolic process]], in Embryo, Mammalian, Fibroblasts, Cells, Cultured (PMID 32976987)
- Linoleic Acid inhibits the reaction [Palmitates results in decreased cellular metabolic process], in Embryo, Mammalian, Fibroblasts, Cells, Cultured (PMID 32976987)
- Oleic Acid inhibits the reaction [Palmitates promotes the reaction [bisphenol A results in decreased cellular metabolic process]], in Embryo, Mammalian, Fibroblasts, Cells, Cultured (PMID 32976987)
- Oleic Acid inhibits the reaction [Palmitates results in decreased cellular metabolic process], in Embryo, Mammalian, Fibroblasts, Cells, Cultured (PMID 32976987)
- Palmitates promotes the reaction [bisphenol A results in decreased cellular metabolic process], in Embryo, Mammalian, Fibroblasts, Cells, Cultured (PMID 32976987)
- Palmitates results in decreased cellular metabolic process, in Embryo, Mammalian, Fibroblasts, Cells, Cultured (PMID 32976987)
- [Sucrose co-treated with Palmitates] results in increased lipid biosynthetic process, in Liver (PMID 26895660)
- Palmitates results in increased lipid droplet formation, in Hepatocytes, Cells, Cultured, Intracellular Space (PMID 31132328)
- Palmitates results in increased negative regulation of cell population proliferation, in Liver, Hepatocytes, Cells, Cultured (PMID 29864471)
- Particulate Matter promotes the reaction [Palmitates results in increased negative regulation of cell population proliferation], in Liver, Hepatocytes, Cells, Cultured (PMID 29864471)
- Tobacco Smoke Pollution promotes the reaction [Palmitates results in increased negative regulation of cell population proliferation], in Liver, Hepatocytes, Cells, Cultured (PMID 29864471)
- [imeglimin co-treated with Metformin] inhibits the reaction [Palmitates results in increased positive regulation of apoptotic process], in Insulin-Secreting Cells (PMID 37314160)
- Palmitates results in increased positive regulation of apoptotic process, in Insulin-Secreting Cells (PMID 37314160)
- Palmitates results in increased positive regulation of cell death, in Liver, Hepatocytes, Cells, Cultured (PMID 29864471)
- Particulate Matter promotes the reaction [Palmitates results in increased positive regulation of cell death], in Liver, Hepatocytes, Cells, Cultured (PMID 29864471)
- Tobacco Smoke Pollution promotes the reaction [Palmitates results in increased positive regulation of cell death], in Liver, Hepatocytes, Cells, Cultured (PMID 29864471)
- alisol B inhibits the reaction [Palmitates results in increased positive regulation of reactive oxygen species biosynthetic process], in Hepatocytes (PMID 35745142)
- alisol B inhibits the reaction [Rosiglitazone promotes the reaction [Palmitates results in increased positive regulation of reactive oxygen species biosynthetic process]], in Hepatocytes (PMID 35745142)
- Palmitates results in increased positive regulation of reactive oxygen species biosynthetic process, in Hepatocytes (PMID 35745142)
- Rosiglitazone promotes the reaction [Palmitates results in increased positive regulation of reactive oxygen species biosynthetic process], in Hepatocytes (PMID 35745142)
- alisol B inhibits the reaction [Palmitates results in increased positive regulation of sequestering of triglyceride], in Hepatocytes (PMID 35745142)
- alisol B inhibits the reaction [Rosiglitazone promotes the reaction [Palmitates results in increased positive regulation of sequestering of triglyceride]], in Hepatocytes (PMID 35745142)
- [Palmitates co-treated with Lipopolysaccharides] results in increased positive regulation of sequestering of triglyceride, in Liver, Hepatocytes, Cells, Cultured (PMID 29864471)
- Palmitates results in increased positive regulation of sequestering of triglyceride, in Liver, Hepatocytes, Cells, Cultured (PMID 29864471)
- Palmitates results in increased positive regulation of sequestering of triglyceride, in Hepatocytes (PMID 35745142)
- Particulate Matter promotes the reaction [[Palmitates co-treated with Lipopolysaccharides] results in increased positive regulation of sequestering of triglyceride], in Liver, Hepatocytes, Cells, Cultured (PMID 29864471)
- Rosiglitazone promotes the reaction [Palmitates results in increased positive regulation of sequestering of triglyceride], in Hepatocytes (PMID 35745142)
- Oleic Acid inhibits the reaction [[Palmitates co-treated with bisphenol A] affects regulation of mitochondrial membrane potential], in Embryo, Mammalian, Fibroblasts, Cells, Cultured, Mitochondria (PMID 32976987)
- [Palmitates co-treated with bisphenol A] affects regulation of mitochondrial membrane potential, in Embryo, Mammalian, Fibroblasts, Cells, Cultured, Mitochondria (PMID 32976987)
- [Particulate Matter results in increased response to organic substance] results in increased susceptibility to [Palmitates co-treated with Lipopolysaccharides], in Liver, Hepatocytes, Cells, Cultured (PMID 29864471)
- [Particulate Matter results in increased response to organic substance] which results in increased susceptibility to Palmitates, in Liver, Hepatocytes, Cells, Cultured (PMID 29864471)
- [Tobacco Smoke Pollution results in increased response to organic substance] results in increased susceptibility to [Palmitates co-treated with Lipopolysaccharides], in Liver, Hepatocytes, Cells, Cultured (PMID 29864471)
- [Tobacco Smoke Pollution results in increased response to organic substance] which results in increased susceptibility to Palmitates, in Liver, Hepatocytes, Cells, Cultured (PMID 29864471)
- Palmitates results in increased triglyceride biosynthetic process, in Hepatocytes, Cells, Cultured, Intracellular Space (PMID 31132328)
- [Starch co-treated with Palmitates] results in increased triglyceride biosynthetic process, in Liver (PMID 26895660)
- [Sucrose co-treated with Palmitates] results in increased triglyceride biosynthetic process, in Liver (PMID 26895660)
